Pathway figure: Synaptically Localized Transcriptional Regulators in Memory Formation
Paper: Synaptically Localized Transcriptional Regulators in Memory Formation. Shusaku Uchida, et al. Neuroscience. ;370:4-13. PMC5773404, Figure 2
Text mining of the figure suggests these Homo sapiens genes: HDAC4, CRTC1, NPAS4, ARC, NR4A1, BDNF

Caption: Activation of NMDA receptors (NMDARs) and L-type voltage-sensitive calcium channel (Cav1.2) triggers calcium influx and induces calcium-dependent signaling molecules such as calcineurin (CaN) and Ca2+/calmodulin-dependent protein kinases (CaMKs). Calcium influx also activates members of the cAMP signaling pathway, such as protein kinase (PKA) via Ca2+-sensitive adenylate cyclase (ACs). These signaling molecules modulate the synapse-to-nucleus shuttling of transcription modulators (HDAC4, CRTC1 and NF-κB) via phosphorylation and dephosphorylation. Then, these transcriptional modulators contribute to the control of activity-dependent gene transcription which is required for synaptic plasticity and memory formation. P: phosphorylation; the red arrow marked with “ON” represents gene transcription.
